oxprenolol
Type: synthetic organic, approved drug

Targets:
- β1-adrenoceptor [ADRB1] (agonist, partial agonist; pKi 8.0-8.3; human; PMID 9131260, 20590599, 41485077, 41289653)
- β1-adrenoceptor [ADRB1] (agonist, partial agonist; pEC50 8.4-8.5; human; PMID 20590599, 41485077, 41289653)
- β1-adrenoceptor [ADRB1] (antagonist, partial agonist; pKi 8.0-8.1; human; PMID 9131260, 20590599, 41485077, 41289653)
- β2-adrenoceptor [ADRB2] (agonist, partial agonist; pEC50 9.1-9.6; human; PMID 9131260, 20590599, 41485077, 41289653)
- β2-adrenoceptor [ADRB2] (agonist, partial agonist; pKi 8.8-9.4; human; PMID 9131260, 20590599, 41485077, 41289653)
- β2-adrenoceptor [ADRB2] (antagonist, partial agonist; pKi 9.0-9.4; human; PMID 41485077, 41289653)
- β3-adrenoceptor [ADRB3] (agonist, partial agonist; pEC50 7.1-7.3; human; PMID 7921620, 20590599)
- β3-adrenoceptor [ADRB3] (agonist, partial agonist; pKi 6.3-7.2; human; PMID 7921620, 20590599)
- β3-adrenoceptor [ADRB3] (antagonist, partial agonist; pKi 6.3-7.2; human; PMID 9131260, 7921620, 20590599)